Category: Growth factor
Organism: Homo sapiens
Source: UniProt keyword, keyword

Members (131):
1. AMH, AREG, ARTN, BDNF, BMP1, BMP10, BMP15, BMP2, BMP3, BMP4, BMP5, BMP6, BMP7, BMP8A, BMP8B, BTC, CCN3, CCN6, CD320, CDNF, CLEC11A, CNTF, CRIPTO, CRIPTO3, CSF1, CSF2, CSF3, CXCL1, CXCL12, EFEMP1, EGF, EPGN, EREG, FGF1, FGF10, FGF11, FGF12, FGF14, FGF16, FGF17, FGF18, FGF19, FGF2, FGF20, FGF21, FGF22, FGF23, FGF3, FGF4, FGF5
2. FGF6, FGF7, FGF8, FGF9, GDF1, GDF10, GDF11, GDF2, GDF3, GDF5, GDF6, GDF7, GDF9, GDNF, GFER, GMFB, GMFG, GPI, HBEGF, HDGF, HDGFL3, HGF, IGF1, IGF2, IL11, IL12A, IL2, IL3, IL34, IL4, IL5, IL6, IL7, IL9, INHA, INHBA, INHBB, INHBC, INHBE, KITLG, LEFTY1, LEFTY2, LIF, MACC1, MANF, MDK, MIA, MSTN, NGF, NODAL
3. NRG1, NRG2, NRG3, NRG4, NRTN, NTF3, NTF4, OGN, P69208, PDGFA, PDGFB, PDGFC, PDGFD, PGF, PPBP, PROK1, PSPN, PTN, TFF1, TGFA, TGFB1, TGFB2, TGFB3, THBS4, TIMP1, TYMP, VEGFA, VEGFB, VEGFC, VEGFD, VGF